MAPK9 (mitogen-activated protein kinase 9)
Signalling relations curated in SPIKE. Organism: Homo sapiens.

Member of: JNK (family)
Downstream: MAPK9 inhibits (-) CDC25B by phosphorylation [Uchida 2009, PMID 19638579]
Downstream: MAPK9 activates (+) STAT1 by transcription regulation [Zhang 2004, PMID 14963018]
Interacts with: ATF2 (Y2H) [PMID 17145710]; CEP44 (IP) [PMID 16189514]; HSF1 (IP) [PMID 16189514]; RB1 (IP) [PMID 16189514]; XPO7 (IP) [PMID 16169070]; ACP5 (IP) [PMID 16169070]; MACF1 (Y2H) [PMID 20936779]; WDR62 (IP) [PMID 16189514]; JUN (Y2H) [PMID 17145710, 19527717]; ZBTB25 (IP) [PMID 16189514, 16713569]; XPNPEP1 (IP) [PMID 16169070]; CEP126 (Y2H) [PMID 16169070, 17145710]; ARRB2 (Y2H) [PMID 19060904]; SH3BP5 (IP) [PMID 16189514]; SF3B4 (IP) [PMID 16189514]; TRAF2 (IP) [PMID 16713569]; TP53 (IP) [PMID 16713569]